Kinetic measurements of one enzymatic reaction
Bacillus subtilis: carboxylesterase (EC 3.1.1.1), lipA (O32129). Source: Substrate specificity and kinetic properties of enzymes belonging to the hormone-sensitive lipase family: comparison with non-lipolytic and lipolytic carboxylesterases (PMID 16325466).
  - forward direction; pH 7, 25 °C; kcat 165 s^-1
Cavia porcellus: carboxylesterase (EC 3.1.1.1), PNLIPRP2 (P81139). Source: Substrate specificity and kinetic properties of enzymes belonging to the hormone-sensitive lipase family: comparison with non-lipolytic and lipolytic carboxylesterases (PMID 16325466).
  - forward direction; tissue pancreas; pH 7, 25 °C; kcat 375 s^-1
Escherichia coli: Carboxylic ester hydrolases (EC 3.1.1), aes (P23872). Source: An esterase from Escherichia coli with a sequence similarity to hormone-sensitive lipase (PMID 9576853).
  - forward direction; specific enz. activity 3.667e-06 mol s^-1 g^-1
Fusarium solani: carboxylesterase (EC 3.1.1.1). Source: Substrate specificity and kinetic properties of enzymes belonging to the hormone-sensitive lipase family: comparison with non-lipolytic and lipolytic carboxylesterases (PMID 16325466).
  - forward direction; recombinant; pH 7, 25 °C; kcat 245 s^-1
Homo sapiens: carboxylesterase (EC 3.1.1.1), PNLIP (P16233). Source: Substrate specificity and kinetic properties of enzymes belonging to the hormone-sensitive lipase family: comparison with non-lipolytic and lipolytic carboxylesterases (PMID 16325466).
  - forward direction; tissue pancreas; pH 7, 25 °C; kcat 3360 s^-1
Homo sapiens: carboxylesterase (EC 3.1.1.1), LIPE (Q05469). Source: Substrate specificity and kinetic properties of enzymes belonging to the hormone-sensitive lipase family: comparison with non-lipolytic and lipolytic carboxylesterases (PMID 16325466).
  - forward direction; recombinant; pH 7, 25 °C; kcat 6 s^-1
Homo sapiens: sterol esterase (EC 3.1.1.13).
  - forward direction; rate law Michaelis-Menten; pH 5, 37 °C; concentration(unknown compound) 0.000136 mg/ml, Km(Trioleoylglycerol) 0.000138 M, concentration(Trioleoylglycerol) 0 to 0.001 M, Vmax 7.927e-05 mol s^-1 g^-1
Rhizomucor miehei: carboxylesterase (EC 3.1.1.1), P19515. Source: Substrate specificity and kinetic properties of enzymes belonging to the hormone-sensitive lipase family: comparison with non-lipolytic and lipolytic carboxylesterases (PMID 16325466).
  - forward direction; pH 7, 25 °C; kcat 1620 s^-1
Salmo salar: carboxylesterase (EC 3.1.1.1).
  - forward direction; tissue midgut
Thermomyces lanuginosus: carboxylesterase (EC 3.1.1.1), LIP (O59952). Source: Substrate specificity and kinetic properties of enzymes belonging to the hormone-sensitive lipase family: comparison with non-lipolytic and lipolytic carboxylesterases (PMID 16325466).
  - forward direction; pH 7, 25 °C; kcat 1885 s^-1

Reaction: H2O + Trioleoylglycerol <-> Oleate + Dioleoylglycerol (SABIO-RK)